MNXR192011: Platelet-activating factor acetylhydrolase

Reaction: 1-alkyl 2-acteylglycerol 3-phosphocholine (homo sapiens) + H2O = acetate + a 1-O-alkyl-sn-glycero-3-phosphocholine
Not balanced or not checked.

The same reaction in each source database:
- BiGG PAFH (Platelet-activating factor acetylhydrolase): Acetate + H+ + 1-alkyl 2-lysoglycerol 3-phosphocholine = H2O H2O + 1-alkyl 2-acteylglycerol 3-phosphocholine (homo sapiens)
- BiGG PAFHe (Platelet-activating factor acetylhydrolase): Acetate + H+ + 1-alkyl 2-lysoglycerol 3-phosphocholine = H2O H2O + 1-alkyl 2-acteylglycerol 3-phosphocholine (homo sapiens)
